MNXR154099: reaction in the MetaNetX namespace

Reaction: 6'-beta-hydroxy simvastatin lactone (MNXM744467) [side 1] = 6'-beta-hydroxy simvastatin lactone (MNXM744467) [side 2]
Mass and charge balanced. Transport between compartments.
Compounds:
- 6'-beta-hydroxy simvastatin lactone (MNXM744467; biggM:6hsmv), C25H38O6, charge 0, SMILES CCC(C)(C)C(=O)OC1CC(C)(O)C=C2C=CC(C)C(CCC3CC(O)CC(=O)O3)C21

The same reaction in each source database:
- BiGG 6HSMVitr: 6'-beta-hydroxy simvastatin lactone [cytosol] = 6'-beta-hydroxy simvastatin lactone [endoplasmic reticulum]
- VMH 6HSMVitr: 6-beta-hydroxy simvastatin lactone [endoplasmic reticulum] => 6-beta-hydroxy simvastatin lactone [cytosol]
